Pathway figure: Overview of tamoxifen metabolism pathway and the main enzymes involved
Paper: Tamoxifen for women at high risk of breast cancer. Safia A Nazarali, et al. Breast Cancer (Dove Med Press). 2014;6:29-36. PMC3933348, F1
Possible Homo sapiens genes, matched automatically to the figure's text: CYP2D6, CYP2C9, CYP2B6, CYP2C19

Caption: Overview of tamoxifen metabolism pathway and the main enzymes involved. Thickness of the arrow demonstrates the relative contribution of each pathway.Note: Adapted from Springer and Current Oncology Reports, 12,2010,7–15, CYP2D6 polymorphisms and tamoxifen metabolism: clinical relevance, Higgins MJ, Stearns V, figure number 1, with kind permission from Springer Science and Business Media.Abbreviations: CYP, cytochrome P450; OH, hydroxide.
